# HSPG2
Organism: Homo sapiens
Identifier: P98160
Protein name: Basement membrane-specific heparan sulfate proteoglycan core protein

Regulation collected from pathway and interaction resources:
- Signalling regulators without a cited paper, each activates HSPG2: CFB, GNAQ [Cui2007, Wang]
- AR (Androgen receptor) regulates transcription of HSPG2 [HTRIdb; PMID 20610535]
- EGR1 (Early growth response protein 1) regulates transcription of HSPG2 [HOCOMOCO, JASPAR, PAZAR, DoRothEA confidence C; PMID 20690147]
- hsa-miR-663a targets the mRNA of HSPG2 [miRTarBase; PMID 23436656]
- Binding partners, no direction known: APP [HPRD, SPIKE; PMID 9136074, 16713569]; ATF7IP [HPRD, SPIKE; PMID 15231748, 16713569]; ATN1 [HPRD, SPIKE; PMID 16713569]; FBLN1 [HPRD, SPIKE; PMID 7500359, 16713569]; FBLN2 [HINT, HPRD, SPIKE; PMID 11493006, 7500359, 9431988, 16713569]; FGF2 [HINT, HPRD, SPIKE, Wang; PMID 19422911, 24509440, 11847221, 16713569]; FGF7 [HPRD, Lit-BM-17, MPPI, SPIKE; PMID 10702276, 16713569]; FGFBP1 [HPRD, Lit-BM-17, SPIKE; PMID 11148217, 16713569]; GFI1B [HPRD, SPIKE; PMID 16713569]; GRN [HINT, HPRD, Lit-BM-17, SPIKE; PMID 12900424, 19422911, 16713569]; KDR [HINT, IntAct, Lit-BM-17; PMID 21596751, 23374253]; LAMA1 [HPRD, SPIKE; PMID 9688542, 16713569]; NID1 [HPRD, SPIKE; PMID 11493006, 11574465, 16713569]; NID2 [HPRD, SPIKE; PMID 9733643, 16713569]; PDGFB [HPRD, SPIKE; PMID 9692901, 16713569]; PRELP [HPRD, SPIKE; PMID 11847210, 16713569]; PRPF40A [HPRD, SPIKE; PMID 15231748, 16713569]; SPARC [HPRD, SPIKE; PMID 2745554, 16713569]; TTR [HPRD, SPIKE; PMID 9307034, 16713569]

Intercellular roles and location: adhesion, ecm, extracellular, intracellular, matrix adhesion, secreted